MNXR177513: delta12 fatty acid desaturase

Reaction: (9Z)-octadecenoyl-CoA + a reduced two electron carrier + O2 = (9Z,12Z)-octadecadienoyl-CoA + Acceptor + 2 H2O
Not balanced or not checked.
Compounds:
- (9Z)-octadecenoyl-CoA (MNXM1364155; chebi:57387), C39H64N7O17P3S, charge -4, SMILES CCCCCCCC/C=C\CCCCCCCC(=O)SCCNC(=O)CCNC(=O)[C@H](O)C(C)(C)COP(=O)([O-])OP(=O)([O-])OC[C@H]1O[C@@H](N2C=NC3=C2N=CN=C3N)[C@H](O)[C@@H]1OP(=O)([O-])[O-]
- a reduced two electron carrier (MNXM36; metacycM:Donor-H2), H4*, charge 0, SMILES [H][*]([H])([H])[H]
- O2 (MNXM735438; chebi:15379), O2, charge 0, SMILES O=O
- (9Z,12Z)-octadecadienoyl-CoA (MNXM735506; chebi:57383), C39H62N7O17P3S, charge -4, SMILES CCCCC/C=C\C/C=C\CCCCCCCC(=O)SCCNC(=O)CCNC(=O)[C@H](O)C(C)(C)COP(=O)([O-])OP(=O)([O-])OC[C@H]1O[C@@H](N2C=NC3=C2N=CN=C3N)[C@H](O)[C@@H]1OP(=O)([O-])[O-]
- Acceptor (MNXM8975; keggC:C00028)
- H2O (WATER; mnx:WATER), H2O, charge 0, SMILES [H]O[H]
EC numbers: 1.14.19.6 (acyl-CoA (9+3)-desaturase)

The same reaction in each source database:
- ModelSEED rxn25694 (delta12 fatty acid desaturase; RXN-9601.c; acyl-CoA,hydrogen donor:oxygen delta12-oxidoreductase; delta12 desaturase; delta12(omega6)-desaturase; delta12-desaturase; delta12-fatty-acid desaturase; oleoyl-CoA delta12 desaturase): O2 + cis-octadec-9-enoyl-coa + Donor-H2 = 2 H2O + Linoleoyl-CoA + Acceptor
- ModelSEED rxn25695 (delta12 fatty acid desaturase; RXN-9601.r; acyl-CoA,hydrogen donor:oxygen delta12-oxidoreductase; delta12 desaturase; delta12(omega6)-desaturase; delta12-desaturase; delta12-fatty-acid desaturase; oleoyl-CoA delta12 desaturase): O2 + cis-octadec-9-enoyl-coa + Donor-H2 = 2 H2O + Linoleoyl-CoA + Acceptor
